Target: NOP58
Organism: Homo sapiens
Identifier: Q9Y2X3
Protein name: Nucleolar protein 58

Regulation collected from pathway and interaction resources:
1. MYC (Myc proto-oncogene protein) activates NOP58 [SPIKE; PMID 17093053]
2. AR (Androgen receptor) regulates transcription of NOP58 [HTRIdb; PMID 20610535]
3. FOXP3 (Forkhead box protein P3) regulates transcription of NOP58 [HTRIdb; PMID 20554955]
4. Binding partners, no direction known: NUFIP1 [HINT, IntAct; PMID 17636026, 35271311]; TGS1 [HINT, IntAct; PMID 21522132, 33961781]

Intercellular roles and location: intracellular